# XylR - Bifidobacteriaceae

Organism: Bifidobacteriaceae
Source: RegPrecise 3
Regulator type: Transcription factor
Genomes: Bifidobacterium longum NCC2705 (3 genes); Bifidobacterium adolescentis ATCC 15703 (3 genes); Bifidobacterium longum subsp. infantis ATCC 15697 (2 genes); Bifidobacterium dentium Bd1 (3 genes); Bifidobacterium animalis subsp. lactis AD011 (3 genes); Bifidobacterium angulatum DSM 20098 (3 genes); Bifidobacterium gallicum DSM 20093 (3 genes)
Most common sites: TATAGTTTAATCGTCTAACTTAT, ATAAGTTAGACGATTAAACTATA, ATTAATTCAATCATTTGACAAAC, CTTAGTTCGTTCGTTTTATTATT, TATAGTTTAACGAATTGACAAAC, CTTAGGTAATTCAATTTATTATG

Regulated gene orthologs, most conserved first:
- xylB (Xylulose kinase (EC 2.7.1.17)): 7 of 7 genomes (BL1709, BAD_0432, Blon_0572, BDP_0575, BLA_1052, BIFANG_00026, BIFGAL_00986)
- xylR (Xylose repressor XylR, ROK family): 7 of 7 genomes (BL1710, BAD_0433, Blon_0573, BDP_0576, BLA_1053, BIFANG_00025, BIFGAL_00988)
- xylA (Xylose isomerase (EC 5.3.1.5)): 6 of 7 genomes (BL1704, BAD_0422, BDP_0561, BLA_0485, BIFANG_00036, BIFGAL_00965)

Biological process: Xylose utilization
Effector: Xylose
Regulator family: ROK
